CALCA (calcitonin related polypeptide alpha)
Homo sapiens, PhosphoSitePlus regulatory sites

Protein type: Secreted; Secreted, signal peptide
UniProt: P01258

Modified sites with a known effect (3):
- S89 phosphorylation: SKRCGNLsTCMLGTY | domain Calc_CGRP_IAPP | function: protein conformation | note: regulation of peptide fibrillation | PMID 33220304
- T97 phosphorylation: TCMLGTYtQDFNKFH | domain Calc_CGRP_IAPP | function: protein conformation | note: inhibits fibril formation and growth | PMID 33220304
- T105 phosphorylation: QDFNKFHtFPQTAIG | domain Calc_CGRP_IAPP | function: protein conformation | note: Delay peptide fibril formation | PMID 33220304
